Kinetic measurements of one enzymatic reaction
Agrobacterium tumefaciens: Amino acid--[acyl-carrier-protein] ligase (EC 6.2.1.n2), Atu2573 (Q7CWR3). Source: Homologs of aminoacyl-tRNA synthetases acylate carrier proteins and provide a link between ribosomal and nonribosomal peptide synthesis (PMID 20663952).
  - forward direction; recombinant; pH 7.5, 30 °C; kcat 0.31 ± 0.01 s^-1, Km(Holo-[acyl-carrier protein]) 4.7e-06 ± 5e-07 M, concentration(ATP) 0.004 M, kcat/Km(Holo-[acyl-carrier protein]) 6.8e+04 ± 7000 M^-1 s^-1, concentration(Alanine) 0.0002 M
  - forward direction
  - forward direction; recombinant; pH 7.5, 30 °C; concentration(ATP) 0.004 M, kcat 0.64 s^-1

Reaction: ATP + Holo-[acyl-carrier protein] + Alanine <-> Diphosphate + AMP + Alanyl-[acyl-carrier protein] (SABIO-RK)